SCARNA15 (Homo sapiens): relations recorded in Comparative Toxicogenomics Database

SCARNA15 is affected by benzo[a]pyrene diol epoxide I [PMID 20382639].